# GlnL - Bacillales

Organism: Bacillales
Source: RegPrecise 3
Regulator type: Transcription factor
Regulation mode: activator
Genomes: Bacillus subtilis subsp. subtilis str. 168 (2 genes); Bacillus cereus ATCC 14579 (4 genes); Bacillus halodurans C-125 (2 genes); Bacillus licheniformis DSM 13 (1 genes); Bacillus pumilus SAFR-032 (4 genes); Bacillus amyloliquefaciens FZB42 (2 genes)
Most common sites: TTTTGT-(4)-TTTTGT, TTTTGT-(4)-TTCTGT, TTTCGT-(4)-TTCTGT, TTCTGT-(4)-TTCTGT, TTTTGT-(4)-TTATGT, TTCTGT-(4)-TTTCGT

Regulated gene orthologs, most conserved first:
- glsA1 (Glutaminase (EC 3.5.1.2)): 6 of 6 genomes (BSU02430, BC3115, BH2717, BLi00274, BPUM_0244, RBAM_002800)
- glnT (Sodium/glutamine symporter glnT): 4 of 6 genomes (BSU02420, BC3116, BPUM_0243, RBAM_002790)
- gltT (Glutamate-aspartate carrier protein): 2 of 6 genomes (BC1739, BPUM_3019)
- ansB1 (Aspartate ammonia-lyase (EC 4.3.1.1)): 2 of 6 genomes (BC1740, BPUM_3018)
- gudB (NAD-specific glutamate dehydrogenase (EC 1.4.1.2)): 1 of 6 genomes (BH2718)

Biological process: Aspartate utilization; Glutamine utilization
Effector: GlnK, sensor histidine kinase (glutamine)
Regulator family: GlnL
